Olfr1490 (MGI:MGI:3031324)
GO-CAM causal activity model. Organism: Mus musculus.

Annotated activities:
- Or10w1 acts causally upstream of or within sensory perception of smell [PMID 14611657]
- Or10w1 acts causally upstream of or within G protein-coupled receptor signaling pathway [PMID 14611657]
- Or10w1 has olfactory receptor activity [PMID 14611657]
Other statements:
- Or10w1 (located in membrane) [PMID 14611657]